Curated chemical-gene interactions, Comparative Toxicogenomics Database
Organism: Homo sapiens

The compound results in increased expression of mRNA:
- PPARGC1A (PMID 23056435)

Interactions in context:
- CAV1 protein results in increased cleavage of the compound (PMID 12640124)
- ENPP7 protein results in increased hydrolysis of the compound (PMID 12885774)

Effects on cell and tissue processes:
- the compound promotes the reaction [Gemcitabine results in increased apoptotic process], in Pancreas, Cell Line, Tumor (PMID 15548711)
- [Calcitriol results in increased cell differentiation] which affects the abundance of the compound, in HL-60 Cells (PMID 2808413)
- [ochratoxin A results in decreased cellular sphingolipid homeostasis] which results in decreased abundance of the compound, in Kidney Tubules, Proximal, Epithelial Cells, Cell Line, Transformed, Membrane Microdomains (PMID 34101318)
- [bisphenol A results in decreased lipid homeostasis] which results in increased abundance of the compound, in Hepatocytes, Cell Line, Tumor (PMID 32353385)
- [Diethylhexyl Phthalate results in decreased lipid homeostasis] which results in decreased abundance of the compound, in Hepatocytes, Cell Line, Tumor (PMID 32353385)
- [perfluorooctane sulfonic acid results in decreased lipid homeostasis] which results in decreased abundance of the compound, in Hepatocytes, Cell Line, Tumor (PMID 32353385)
- [tributyltin results in decreased lipid homeostasis] which results in increased abundance of the compound, in Hepatocytes, Cell Line, Tumor (PMID 32353385)
- [Isoniazid affects lipid modification] which affects the lipidation of the compound, in Hep G2 Cells (PMID 40015660)
- [Aerosols affects membrane raft organization] which results in decreased abundance of the compound, in A549 Cells, Membrane Microdomains (PMID 33469865)
- [Aerosols affects membrane raft organization] which results in increased abundance of the compound, in A549 Cells, Membrane Microdomains (PMID 33469865)
- Nicotine promotes the reaction [[Aerosols affects membrane raft organization] which results in decreased abundance of the compound], in A549 Cells, Membrane Microdomains (PMID 33469865)
- Nicotine promotes the reaction [[Aerosols affects membrane raft organization] which results in increased abundance of the compound], in A549 Cells, Membrane Microdomains (PMID 33469865)
- [geraniol affects regulation of lipid biosynthetic process] which results in increased chemical synthesis of the compound, in Hep G2 Cells (PMID 21735455)
- geraniol promotes the reaction [[Simvastatin affects regulation of lipid biosynthetic process] which results in increased chemical synthesis of the compound], in Hep G2 Cells (PMID 21735455)
- [Simvastatin affects regulation of lipid biosynthetic process] which results in increased chemical synthesis of the compound, in Hep G2 Cells (PMID 21735455)
- Simvastatin promotes the reaction [[geraniol affects regulation of lipid biosynthetic process] which results in increased chemical synthesis of the compound], in Hep G2 Cells (PMID 21735455)
- [bisphenol A affects regulation of lipid metabolic process] which results in decreased abundance of the compound, in MCF-7 Cells (PMID 27514991)
- [Estradiol affects regulation of lipid metabolic process] which results in decreased abundance of the compound, in MCF-7 Cells (PMID 27514991)
- the compound promotes the reaction [Gemcitabine results in increased regulation of mitochondrial membrane potential], in Pancreas, Cell Line, Tumor (PMID 15548711)
- [ABTL0812 affects sphingomyelin metabolic process] which results in increased abundance of the compound analog, in Pancreas, Cell Line, Tumor (PMID 32397857)
- [Cantharidin affects sphingomyelin metabolic process] which affects the abundance of the compound, in Kidney Tubules, Proximal, Cell Line, Transformed (PMID 33152469)

Compound: Sphingomyelins (MeSH D013109)
